IGF1 (insulin-like growth factor 1 (somatomedin C))
Signalling relations curated in SPIKE. Organism: Homo sapiens.

- Downstream: IGF1 activates (+) IGF1R by physical interaction [Kjeldsen 1991, PMID 1852007]
- Downstream: IGF1 inhibits (-) the regulation of ATM by IRS1 by physical interaction, acting on IRS1 [Jeon 2008, PMID 18762365]
- Interacts with: IGFBP6 (IP) [PMID 16713569]